Organism: Homo sapiens
EC: 3.1.3.95
Specific function: Phosphatase that acts on lipids with a phosphoinositol headgroup. Acts as a negative regulator of KCNN4/KCa3.1 channel activity in CD4+ T-cells possibly by decreasing intracellular levels of phosphatidylinositol 3 phosphatase. Negatively regulates proliferation of reactivated CD4+ T-cells.

## Reactions
reaction R00118 (experimental data)
reaction R00872 (experimental data)
reaction R02706 (experimental data)

## Pathways
Fructose and mannose metabolism (map00051)

## Associated metabolites
NADP; Water; Phosphate; NAD; Beta-D-Fructose 2-phosphate; D-Fructose; N-Acetylmannosamine; N-Acetyl-D-mannosamine 6-phosphate

## Gene Ontology
Biological process: phosphatidylinositol biosynthetic process; small molecule metabolic process
Cellular component: cytosol; nuclear envelope
Molecular function: protein serine/threonine phosphatase activity; protein tyrosine phosphatase activity; calcium-activated potassium channel activity

Protein: Myotubularin-related protein 6 (gene MTMR6, UniProt Q9Y217, HMDBP11838)